uridine ribohydrolase
KEGG reaction R01080

## Equation
Uridine + H2O <=> Uracil + D-Ribose

## Compounds
H2O (C00001, H2O)
Uracil (C00106, C4H4N2O2)
D-Ribose (C00121, C5H10O5)
Uridine (C00299, C9H12N2O6)

## Substrate-product pairs
Uracil / Uridine (RC00063)
D-Ribose / Uridine (RC00318)

## Pathways
Pyrimidine metabolism (map00240)
Metabolic pathways (map01100)
Nucleotide metabolism (map01232)

## Enzymes
uridine nucleosidase (EC 3.2.2.3)
ribosylpyrimidine nucleosidase (EC 3.2.2.8)

## Orthologs
uridine nucleosidase (URH1, K01240): budding yeast URH1; Arabidopsis URH2, URH1
pyrimidine-specific ribonucleoside hydrolase (rihA, K01250): E. coli rihA
ribosylpyrimidine nucleosidase (rihB, K10213): E. coli rihB
non-specific riboncleoside hydrolase (rihC, K12700): E. coli rihC
inosine/uridine nucleosidase (inuH, K25589)

## Cross-references
RHEA: 15580
